Pathway figure: Prolyl Hydroxylation-Dependent and -Independent HIF-1 Pathways
Paper: EGL-9 Controls C. elegans Host Defense Specificity through Prolyl Hydroxylation-Dependent and -Independent HIF-1 Pathways. Lyly G. Luhachack, et al. PLoS Pathog. 2012 Jul;8(7):e1002798. PMC3390412, F7
Automatic matches of the figure's words to Caenorhabditis elegans gene names (unchecked): vhl-1, egl-9, swan-1

Caption: A. Proposed model of noncanonical HIF-1 inhibition lifting HIF-1-mediated repression of host defense genes. Infection by S. aureus causes induction of host defense genes. Some of these genes are also induced by HIF, while others are repressed by HIF. Genes induced by HIF include genes that mediate resistance to pore-forming toxins (PFT) and P. aeruginosa. Genes that are repressed by HIF include genes that mediate resistance to S. aureus. Canonical HIF regulation mediated by VHL-1 requires EGL-9 catalytic activity and controls the gene-inductive activity of HIF. O2 is a signal driving HIF inhibition by the canonical pathway. Noncanonical HIF regulation, which is independent of EGL-9 catalytic activity but requires SWAN-1, controls the gene-repressive activity of HIF. The signal(s) that regulate noncanonical signaling are currently not known. B. Diagram of predicted and observed phenotypes in mutants defective in canonical or noncanonical HIF signaling.
